Compound: Acetylpyruvate
KEGG compound C02132
Also called: Acetylpyruvic acid; 2,4-Dioxopentanoate

[Properties]
Formula: C5H6O4
Exact mass: 130.0266
Mol weight: 130.0987

[Reactions]
Acetylpyruvate + H2O <=> Acetate + Pyruvate (R00324, EC 3.7.1.6)

[Cross-references]
PubChem: 5211
ChEBI: 15360 2424
NIKKAJI: J225.102G
